L-isoleucine biosynthesis in Chlorobium luteolum (strain DSM 273 / BCRC 81028 / 2530) (Pelodictyon luteolum)

Class: Amino-acid biosynthesis

Sub-pathway: L-isoleucine from 2-oxobutanoate
Step 2 of 4: Ketol-acid reductoisomerase (NADP(+)), gene ilvC (Plut_0604), UniProt Q3B594, EC 1.1.1.86
  (2R)-2,3-dihydroxy-3-methylbutanoate + NADP(+) = (2S)-2-acetolactate + NADPH + H(+) [RHEA:22068]
  (2R,3R)-2,3-dihydroxy-3-methylpentanoate + NADP(+) = (S)-2-ethyl-2-hydroxy-3-oxobutanoate + NADPH + H(+) [RHEA:13493]
  Cofactors: Mg(2+)
  Evidence for the pathway: by sequence model
Step 3 of 4: Dihydroxy-acid dehydratase, gene ilvD (Plut_0609), UniProt Q3B589, EC 4.2.1.9
  (2R)-2,3-dihydroxy-3-methylbutanoate => 3-methyl-2-oxobutanoate + H2O [RHEA:24809]
  (2R,3R)-2,3-dihydroxy-3-methylpentanoate => (S)-3-methyl-2-oxopentanoate + H2O [RHEA:27694]
  Cofactors: [2Fe-2S] cluster, Mg(2+)
  Function: Functions in the biosynthesis of branched-chain amino acids. Catalyzes the dehydration of (2R,3R)-2,3-dihydroxy-3-methylpentanoate (2,3-dihydroxy-3-methylvalerate) into 2-oxo-3-methylpentanoate (2-oxo-3-methylvalerate) and of (2R)-2,3-dihydroxy-3-methylbutanoate (2,3-dihydroxyisovalerate) into 2-oxo-3-methylbutanoate (2-oxoisovalerate), the penultimate precursor to L-isoleucine and L-valine, respectively.
  Evidence for the pathway: by sequence model
